Sphingolipid degradation
KEGG network variation map nt06014, Homo sapiens
Category: Pathway view; Lipid/glycolipid metabolism

Members:
  Hydrolysis of ganglioside (N01710): GM1 -- GLB1 -> GM2 -- (HEXA,HEXB) -> GM3 -- NEU1 -> LacCer
  GM2A activation of HEXA and HEXB (N01713): GM2A -> (HEXA,HEXB)
  Loss of GM2A activation (N01714): GM2A* // (HEXA,HEXB)
  Hydrolysis of GA1 (N01711): GA1 -- GLB1 -> GA2 -- (HEXA,HEXB) -> LacCer
  Hydrolysis of globoside (N01709): Gb4Cer -- (HEXA,HEXB) -> Gb3Cer -- GLA -> LacCer
  Hydrolysis of lactosylceramide (N00640): LacCer -- GLB1 -> GlcCer -- GBA -> Ceramide
  Glucosylceramide synthesis in GBA deficiency (N00679): Ceramide -- UGCG -> GlcCer // GBA*
  Saposin stimulation of GBA and GALC (N00642): PSAP -> (GBA,GALC)
  Loss of saposin stimulation (N00643): PSAP* // (GBA,GALC)
  Hydrolysis of galabiosylceramide (N00644): Ga2Cer -- GLA -> GalCer -- GALC -> Ceramide
  Hydrolysis of psychosine (N01712): Psychosine -- GALC -> Sphingosine
  Hydrolysis of galactosylceramide sulfate (N00647): Sulfatide -- ARSA -> GalCer
  Hydrolysis of sphingomyelin (N00649): Sphingomyelin -- SMPD -> Ceramide -- ASAH -> Sphingosine

Diseases:
  Sphingolipidosis (H00423)

Cross-references:
  PATH: hsa00600
